Reaction: sn-glycerol 3-phosphocholine + Fatty acid = 3-Lysolecithin + H2O
Not balanced or not checked.
Compounds:
- sn-glycerol 3-phosphocholine (MNXM1369256; chebi:16870), C8H20NO6P, charge 0, SMILES C[N+](C)(C)CCOP(=O)([O-])OC[C@H](O)CO
- Fatty acid (MNXM739622; seedM:cpd19000), CHO2*, charge 0, SMILES [*]C(=O)O[H]
- 3-Lysolecithin (MNXM733538; seedM:cpd02603), C9H19NO7P*, charge 0, SMILES [*]C(=O)O[C@H](CO)COP(=O)([O-])OCC[N+](C)(C)C
- H2O (WATER; mnx:WATER), H2O, charge 0, SMILES [H]O[H]

The same reaction in each source database:
- ModelSEED: H2O + 3-Lysolecithin = H+ + Glycerophosphocholine + Fatty acid

Names: 2-Acyl-sn-glycero-3-phosphocholine acylhydrolase; R02747; lysophospholipase
EC numbers: 3.1.1.5 (lysophospholipase)
Source identifiers: ModelSEED rxn15365
MetaNetX MNXR173313
